# TRIM59
Organism: Homo sapiens
Identifier: Q8IWR1
Protein name: Tripartite motif-containing protein 59

Regulation collected from pathway and interaction resources:
1. CDK5 (Cyclin-dependent kinase 5) activates TRIM59 [PhosphoSite, REACH, SIGNOR, Sparser; PMID 31488827, 34814918]
2. BIRC6+RPS27A complex activates TRIM59 [SIGNOR; PMID 34199813]
3. BIRC6+UBA52 complex activates TRIM59 [SIGNOR; PMID 34199813]
4. BIRC6+UBB complex activates TRIM59 [SIGNOR; PMID 34199813]
5. BIRC6+UBC complex activates TRIM59 [SIGNOR; PMID 34199813]
6. RPS27A+UBE2A complex activates TRIM59 [SIGNOR; PMID 34199813]
7. RPS27A+UBE2B complex activates TRIM59 [SIGNOR; PMID 34199813]
8. RPS27A+UBE2C complex activates TRIM59 [SIGNOR; PMID 34199813]
9. RPS27A+UBE2D1 complex activates TRIM59 [SIGNOR; PMID 34199813]
10. RPS27A+UBE2D2 complex activates TRIM59 [SIGNOR; PMID 34199813]
11. RPS27A+UBE2D3 complex activates TRIM59 [SIGNOR; PMID 34199813]
12. RPS27A+UBE2D4 complex activates TRIM59 [SIGNOR; PMID 34199813]
13. RPS27A+UBE2E1 complex activates TRIM59 [SIGNOR; PMID 34199813]
14. RPS27A+UBE2E2 complex activates TRIM59 [SIGNOR; PMID 34199813]
15. RPS27A+UBE2E3 complex activates TRIM59 [SIGNOR; PMID 34199813]
16. RPS27A+UBE2G1 complex activates TRIM59 [SIGNOR; PMID 34199813]
17. RPS27A+UBE2G2 complex activates TRIM59 [SIGNOR; PMID 34199813]
18. RPS27A+UBE2H complex activates TRIM59 [SIGNOR; PMID 34199813]
19. RPS27A+UBE2I complex activates TRIM59 [SIGNOR; PMID 34199813]
20. RPS27A+UBE2J1 complex activates TRIM59 [SIGNOR; PMID 34199813]
21. RPS27A+UBE2J2 complex activates TRIM59 [SIGNOR; PMID 34199813]
22. RPS27A+UBE2K complex activates TRIM59 [SIGNOR; PMID 34199813]
23. RPS27A+UBE2L3 complex activates TRIM59 [SIGNOR; PMID 34199813]
24. RPS27A+UBE2L5 complex activates TRIM59 [SIGNOR; PMID 34199813]
25. RPS27A+UBE2L6 complex activates TRIM59 [SIGNOR; PMID 34199813]
26. RPS27A+UBE2M complex activates TRIM59 [SIGNOR; PMID 34199813]
27. RPS27A+UBE2N complex activates TRIM59 [SIGNOR; PMID 34199813]
28. RPS27A+UBE2NL complex activates TRIM59 [SIGNOR; PMID 34199813]
29. RPS27A+UBE2Q1 complex activates TRIM59 [SIGNOR; PMID 34199813]
30. RPS27A+UBE2Q2 complex activates TRIM59 [SIGNOR; PMID 34199813]
31. RPS27A+UBE2R2 complex activates TRIM59 [SIGNOR; PMID 34199813]
32. RPS27A+UBE2S complex activates TRIM59 [SIGNOR; PMID 34199813]
33. RPS27A+UBE2T complex activates TRIM59 [SIGNOR; PMID 34199813]
34. RPS27A+UBE2U complex activates TRIM59 [SIGNOR; PMID 34199813]
35. RPS27A+UBE2V1 complex activates TRIM59 [SIGNOR; PMID 34199813]
36. RPS27A+UBE2V2 complex activates TRIM59 [SIGNOR; PMID 34199813]
37. RPS27A+UBE2W complex activates TRIM59 [SIGNOR; PMID 34199813]
38. RPS27A+UBE2Z complex activates TRIM59 [SIGNOR; PMID 34199813]
39. UBA52+UBE2A complex activates TRIM59 [SIGNOR; PMID 34199813]
40. UBA52+UBE2B complex activates TRIM59 [SIGNOR; PMID 34199813]
41. UBA52+UBE2C complex activates TRIM59 [SIGNOR; PMID 34199813]
42. UBA52+UBE2D1 complex activates TRIM59 [SIGNOR; PMID 34199813]
43. UBA52+UBE2D2 complex activates TRIM59 [SIGNOR; PMID 34199813]
44. UBA52+UBE2D3 complex activates TRIM59 [SIGNOR; PMID 34199813]
45. UBA52+UBE2D4 complex activates TRIM59 [SIGNOR; PMID 34199813]
46. UBA52+UBE2E1 complex activates TRIM59 [SIGNOR; PMID 34199813]
47. UBA52+UBE2E2 complex activates TRIM59 [SIGNOR; PMID 34199813]
48. UBA52+UBE2E3 complex activates TRIM59 [SIGNOR; PMID 34199813]
49. UBA52+UBE2G1 complex activates TRIM59 [SIGNOR; PMID 34199813]
50. UBA52+UBE2G2 complex activates TRIM59 [SIGNOR; PMID 34199813]
51. UBA52+UBE2H complex activates TRIM59 [SIGNOR; PMID 34199813]
52. UBA52+UBE2I complex activates TRIM59 [SIGNOR; PMID 34199813]
53. UBA52+UBE2J1 complex activates TRIM59 [SIGNOR; PMID 34199813]
54. UBA52+UBE2J2 complex activates TRIM59 [SIGNOR; PMID 34199813]
55. UBA52+UBE2K complex activates TRIM59 [SIGNOR; PMID 34199813]
56. UBA52+UBE2L3 complex activates TRIM59 [SIGNOR; PMID 34199813]
57. UBA52+UBE2L5 complex activates TRIM59 [SIGNOR; PMID 34199813]
58. UBA52+UBE2L6 complex activates TRIM59 [SIGNOR; PMID 34199813]
59. UBA52+UBE2M complex activates TRIM59 [SIGNOR; PMID 34199813]
60. UBA52+UBE2N complex activates TRIM59 [SIGNOR; PMID 34199813]
61. UBA52+UBE2NL complex activates TRIM59 [SIGNOR; PMID 34199813]
62. UBA52+UBE2Q1 complex activates TRIM59 [SIGNOR; PMID 34199813]
63. UBA52+UBE2Q2 complex activates TRIM59 [SIGNOR; PMID 34199813]
64. UBA52+UBE2R2 complex activates TRIM59 [SIGNOR; PMID 34199813]
65. UBA52+UBE2S complex activates TRIM59 [SIGNOR; PMID 34199813]
66. UBA52+UBE2T complex activates TRIM59 [SIGNOR; PMID 34199813]
67. UBA52+UBE2U complex activates TRIM59 [SIGNOR; PMID 34199813]
68. UBA52+UBE2V1 complex activates TRIM59 [SIGNOR; PMID 34199813]
69. UBA52+UBE2V2 complex activates TRIM59 [SIGNOR; PMID 34199813]
70. UBA52+UBE2W complex activates TRIM59 [SIGNOR; PMID 34199813]
71. UBA52+UBE2Z complex activates TRIM59 [SIGNOR; PMID 34199813]
72. UBB+UBE2A complex activates TRIM59 [SIGNOR; PMID 34199813]
73. UBB+UBE2B complex activates TRIM59 [SIGNOR; PMID 34199813]
74. UBB+UBE2C complex activates TRIM59 [SIGNOR; PMID 34199813]
75. UBB+UBE2D1 complex activates TRIM59 [SIGNOR; PMID 34199813]
76. UBB+UBE2D2 complex activates TRIM59 [SIGNOR; PMID 34199813]
77. UBB+UBE2D3 complex activates TRIM59 [SIGNOR; PMID 34199813]
78. UBB+UBE2D4 complex activates TRIM59 [SIGNOR; PMID 34199813]
79. UBB+UBE2E1 complex activates TRIM59 [SIGNOR; PMID 34199813]
80. UBB+UBE2E2 complex activates TRIM59 [SIGNOR; PMID 34199813]
81. UBB+UBE2E3 complex activates TRIM59 [SIGNOR; PMID 34199813]
82. UBB+UBE2G1 complex activates TRIM59 [SIGNOR; PMID 34199813]
83. UBB+UBE2G2 complex activates TRIM59 [SIGNOR; PMID 34199813]
84. UBB+UBE2H complex activates TRIM59 [SIGNOR; PMID 34199813]
85. UBB+UBE2I complex activates TRIM59 [SIGNOR; PMID 34199813]
86. UBB+UBE2J1 complex activates TRIM59 [SIGNOR; PMID 34199813]
87. UBB+UBE2J2 complex activates TRIM59 [SIGNOR; PMID 34199813]
88. UBB+UBE2K complex activates TRIM59 [SIGNOR; PMID 34199813]
89. UBB+UBE2L3 complex activates TRIM59 [SIGNOR; PMID 34199813]
90. UBB+UBE2L5 complex activates TRIM59 [SIGNOR; PMID 34199813]
91. UBB+UBE2L6 complex activates TRIM59 [SIGNOR; PMID 34199813]
92. UBB+UBE2M complex activates TRIM59 [SIGNOR; PMID 34199813]
93. UBB+UBE2N complex activates TRIM59 [SIGNOR; PMID 34199813]
94. UBB+UBE2NL complex activates TRIM59 [SIGNOR; PMID 34199813]
95. UBB+UBE2Q1 complex activates TRIM59 [SIGNOR; PMID 34199813]
96. UBB+UBE2Q2 complex activates TRIM59 [SIGNOR; PMID 34199813]
97. UBB+UBE2R2 complex activates TRIM59 [SIGNOR; PMID 34199813]
98. UBB+UBE2S complex activates TRIM59 [SIGNOR; PMID 34199813]
99. UBB+UBE2T complex activates TRIM59 [SIGNOR; PMID 34199813]
100. UBB+UBE2U complex activates TRIM59 [SIGNOR; PMID 34199813]
101. UBB+UBE2V1 complex activates TRIM59 [SIGNOR; PMID 34199813]
102. UBB+UBE2V2 complex activates TRIM59 [SIGNOR; PMID 34199813]
103. UBB+UBE2W complex activates TRIM59 [SIGNOR; PMID 34199813]
104. UBB+UBE2Z complex activates TRIM59 [SIGNOR; PMID 34199813]
105. UBC+UBE2A complex activates TRIM59 [SIGNOR; PMID 34199813]
106. UBC+UBE2B complex activates TRIM59 [SIGNOR; PMID 34199813]
107. UBC+UBE2C complex activates TRIM59 [SIGNOR; PMID 34199813]
108. UBC+UBE2D1 complex activates TRIM59 [SIGNOR; PMID 34199813]
109. UBC+UBE2D2 complex activates TRIM59 [SIGNOR; PMID 34199813]
110. UBC+UBE2D3 complex activates TRIM59 [SIGNOR; PMID 34199813]
111. UBC+UBE2D4 complex activates TRIM59 [SIGNOR; PMID 34199813]
112. UBC+UBE2E1 complex activates TRIM59 [SIGNOR; PMID 34199813]
113. UBC+UBE2E2 complex activates TRIM59 [SIGNOR; PMID 34199813]
114. UBC+UBE2E3 complex activates TRIM59 [SIGNOR; PMID 34199813]
115. UBC+UBE2G1 complex activates TRIM59 [SIGNOR; PMID 34199813]
116. UBC+UBE2G2 complex activates TRIM59 [SIGNOR; PMID 34199813]
117. UBC+UBE2H complex activates TRIM59 [SIGNOR; PMID 34199813]
118. UBC+UBE2I complex activates TRIM59 [SIGNOR; PMID 34199813]
119. UBC+UBE2J1 complex activates TRIM59 [SIGNOR; PMID 34199813]
120. UBC+UBE2J2 complex activates TRIM59 [SIGNOR; PMID 34199813]
121. UBC+UBE2K complex activates TRIM59 [SIGNOR; PMID 34199813]
122. UBC+UBE2L3 complex activates TRIM59 [SIGNOR; PMID 34199813]
123. UBC+UBE2L5 complex activates TRIM59 [SIGNOR; PMID 34199813]
124. UBC+UBE2L6 complex activates TRIM59 [SIGNOR; PMID 34199813]
125. UBC+UBE2M complex activates TRIM59 [SIGNOR; PMID 34199813]
126. UBC+UBE2N complex activates TRIM59 [SIGNOR; PMID 34199813]
127. UBC+UBE2NL complex activates TRIM59 [SIGNOR; PMID 34199813]
128. UBC+UBE2Q1 complex activates TRIM59 [SIGNOR; PMID 34199813]
129. UBC+UBE2Q2 complex activates TRIM59 [SIGNOR; PMID 34199813]
130. UBC+UBE2R2 complex activates TRIM59 [SIGNOR; PMID 34199813]
131. UBC+UBE2S complex activates TRIM59 [SIGNOR; PMID 34199813]
132. UBC+UBE2T complex activates TRIM59 [SIGNOR; PMID 34199813]
133. UBC+UBE2U complex activates TRIM59 [SIGNOR; PMID 34199813]
134. UBC+UBE2V1 complex activates TRIM59 [SIGNOR; PMID 34199813]
135. UBC+UBE2V2 complex activates TRIM59 [SIGNOR; PMID 34199813]
136. UBC+UBE2W complex activates TRIM59 [SIGNOR; PMID 34199813]
137. UBC+UBE2Z complex activates TRIM59 [SIGNOR; PMID 34199813]
138. AR (Androgen receptor) regulates transcription of TRIM59 [HTRIdb; PMID 20610535]
139. FOXP3 (Forkhead box protein P3) regulates transcription of TRIM59 [HTRIdb; PMID 20554955]
140. Phosphorylation at Ser308 by CDK5 [PhosphoSite, REACH, SIGNOR, Sparser; PMID 31488827, 34814918]
141. Binding partners, no direction known: NRM [HuRI, IntAct; PMID 25416956, 31515488, 32296183]; VTI1B [HuRI, IntAct; PMID 25416956, 31515488, 32296183]; ZDHHC22 [HuRI, IntAct; PMID 25416956, 29892012, 31515488, 32296183]

Intercellular roles and location: intracellular, transmembrane, transmembrane predicted